farnesylcysteine salvage pathway

Source: MetaCyc pathway diagram

Processes:
1. S-(2E,6E)-farnesyl-L-cysteine + H2O + O2 => cys + (2E,6E)-farnesal + hydrogen peroxide
   catalysed by: farnesylcysteine lyase [vacuolar membrane]
2. (2E,6E)-farnesal + NADPH + H+ => NADP+ + (2E,6E)-farnesol
   catalysed by: NADP+-dependent farnesol dehydrogenase 1; farnesol dehydrogenase
3. CTP + (2E,6E)-farnesol => (2E,6E)-farnesyl phosphate + H+ + CDP
   catalysed by: farnesol kinase; AT5G58560
4. CTP + (2E,6E)-farnesyl phosphate => (2E,6E)-farnesyl diphosphate + CDP
   catalysed by: farnesyl monophosphate kinase

Identifier: PWY-6577
